C1x-C1y:*-O1a:C1y+C5x-C1y+C1y; C5x-C1y:*-*:C1x+C1y+O5x-C1y+C1y+O1a
KEGG reaction class RC03406 (atom-type changes at the reaction centre, the different atoms and the matched atoms)

[Substrate-product pairs]
Neamine / 4'-Oxonebramine
Paromamine / 4'-Oxolividamine

[Reactions]
Paromamine + S-Adenosyl-L-methionine + Reduced acceptor <=> 4'-Oxolividamine + L-Methionine + 5'-Deoxyadenosine + Acceptor + H2O (R11274)
Neamine + S-Adenosyl-L-methionine + Reduced acceptor <=> 4'-Oxonebramine + L-Methionine + 5'-Deoxyadenosine + Acceptor + H2O (R11275)

[Pathways]
Neomycin, kanamycin and gentamicin biosynthesis (rn00524)
Biosynthesis of secondary metabolites (rn01110)

[Orthologs]
radical SAM diol-dehydratase (K20575)
